Thymidine
Cricetinae, Comparative Toxicogenomics Database, MeSH D013936

Effects on cell and tissue processes:
- Thymidine affects cell cycle, in Cell Line (PMID 12138197)
